Compound: 4-Heptyloxybenzoic acid
KEGG compound C14274

Properties:
Formula: C14H20O3
Exact mass: 236.1412
Mol weight: 236.3068

Cross-references:
CAS: 15872-42-1
PubChem: 17395274
ChEBI: 34405
NIKKAJI: J26.907G
